A KEGG ortholog group

[Functional classification]
  KEGG Orthology (KO) > Brite Hierarchies > Protein families: genetic information processing > Transcription factors
  Transcription factors > Eukaryotic type > Helix-turn-helix > Homeo domain SINE

Name of this ortholog: homeobox protein SIX2
KEGG ortholog K19472
Symbol: SIX2

[Genes in model organisms]
  Homo sapiens (human): SIX2
  Mus musculus (house mouse): Six2
  Rattus norvegicus (rat): Six2
  Danio rerio (zebrafish): six2b, six2a

[References]
  Christensen KL et al. The six family of homeobox genes in development and cancer. Adv Cancer Res 101:93-126 (2008) doi:10.1016/S0065-230X(08)00405-3
